Organism: Homo sapiens
EC: 3.6.4.13
Specific function: May be involved in RNA processing or transport. Has RNA and Mg(2+)-dependent ATPase activity.

## Associated metabolites
Adenosine triphosphate; Water; ADP; Phosphate

## Gene Ontology
Cellular component: nucleolus; mitochondrial nucleoid
Molecular function: ATP-dependent helicase activity; RNA binding; ATP binding

Protein: Probable ATP-dependent RNA helicase DDX28 (gene DDX28, UniProt Q9NUL7, HMDBP11670, locus 16q22.1); also called Mitochondrial DEAD box protein 28